Receptor: TIE1
Organism: Homo sapiens
Protein name: Tyrosine-protein kinase receptor Tie-1

Ligands in cell-cell communication lists:
1. ANGPT1 (Angiopoietin-1): listed by Baccin 2019 (via LIANA), CellTalkDB, Cellinker (via LIANA), ConnectomeDB2025, EMBRACE (via LIANA), HPMR (via LIANA), LIANA consensus, LRdb, NicheNet v1, NicheNet v2, OmniPath ligrecextra, Ramilowski 2015, Raredon 2019, connectomeDB2020, iTALK; secreted ligand; literature supported; stimulation; ANGPT; PMID 11172728, 15851516
2. ANGPT2 (Angiopoietin-2): listed by Baccin 2019 (via LIANA), CellTalkDB, EMBRACE (via LIANA), LIANA consensus, LRdb, NicheNet v2, OmniPath ligrecextra, Ramilowski 2015, connectomeDB2020, iTALK; secreted ligand; putative; PMID 22342979, 27548530
3. ANGPT4 (Angiopoietin-4): listed by CellTalkDB, ConnectomeDB2025, EMBRACE (via LIANA), LIANA consensus, LRdb, NicheNet v1, NicheNet v2, OmniPath ligrecextra, Ramilowski 2015, iTALK; putative; predicted; stimulation; PMID 15851516, 10051567, 23331499
4. ANGPTL2 (Angiopoietin-related protein 2): listed by CellTalkDB, EMBRACE (via LIANA), LIANA consensus, LRdb, NicheNet v2, OmniPath ligrecextra, Ramilowski 2015, iTALK; putative; PMID 32196115
5. ANGPTL4 (Angiopoietin-related protein 4): listed by CellTalkDB, EMBRACE (via LIANA), LIANA consensus, LRdb, NicheNet v2, OmniPath ligrecextra, Ramilowski 2015, iTALK; putative; PMID 32196115
6. LECT2 (Leukocyte cell-derived chemotaxin-2): listed by ConnectomeDB2025, ICELLNET v2; PMID 31474362
7. 24-Epibrassinolide: listed by MetaLinksDB; metabolite binding; score 339
8. D-Mannose: listed by MetaLinksDB; metabolite binding; score 439
9. Fumaric acid: listed by MetaLinksDB; metabolite binding; score 428
10. L-2,4-diaminobutyric acid: listed by MetaLinksDB; metabolite binding; score 428
11. LRFN5 (Leucine-rich repeat and fibronectin type-III domain-containing protein 5): listed by NicheNet v2
12. MOG (Myelin-oligodendrocyte glycoprotein): listed by Cellinker (via LIANA)
13. NTRK1 (High affinity nerve growth factor receptor): listed by Cellinker (via LIANA)
14. PTPRC (Receptor-type tyrosine-protein phosphatase C): listed by NicheNet v1; predicted
15. SVEP1 (Sushi, von Willebrand factor type A, EGF and pentraxin domain-containing protein 1): listed by ConnectomeDB2025; PMID 37097004, 37338522
16. beta-Sitostenone: listed by MetaLinksDB; metabolite binding; score 428